One subsystem of Ankrah2021 - Genome scale metabolic model of Drosophila gut microbe Acetobacter tropicalis (BioModels MODEL2002040004), a genome-scale metabolic model of Acetobacter tropicalis: 1 reaction and 2 genes.

1. Arsenate reductase, EC 1.20.4.1
   arsenate + 2 Reduced glutathione => arsenite + Oxidized glutathione + H2O  (cytoplasm)
   Genes: AtDm6_2159 and AtDm6_0131

Genes: AtDm6_2159, AtDm6_0131

Subsystem: Inorganic Ion  Metabolism